MNXR201788: reaction in the MetaNetX namespace

Reaction: malonyl-CoA (MNXM1106093) + anthocyanin A10 (MNXM23366) = anthocyanin A11 (MNXM1371296) + CoA (MNXM727276)
Mass and charge balanced.
Compounds:
- malonyl-CoA (MNXM1106093; chebi:57384), C24H33N7O19P3S, charge -5, SMILES CC(C)(COP(=O)([O-])OP(=O)([O-])OC[C@H]1O[C@@H](N2C=NC3=C2N=CN=C3N)[C@H](O)[C@@H]1OP(=O)([O-])[O-])[C@@H](O)C(=O)NCCC(=O)NCCSC(=O)CC(=O)[O-]
- anthocyanin A10 (MNXM23366; chebi:192529), C58H64O31, charge 0, SMILES COC1=CC(/C=C/C(=O)O[C@H]2[C@H](O[C@H]3[C@H](OC4=C(C5=CC(O)=C(O)C=C5)[O+]=C5C=C([O-])C=C(O[C@@H]6O[C@H](CO)[C@@H](O)[C@H](O)[C@H]6O)C5=C4)O[C@H](COC(=O)/C=C/C4=CC=C(O[C@@H]5O[C@H](CO)[C@@H](O)[C@H](O)[C@H]5O)C=C4)[C@@H](O)[C@@H]3O)OC[C@@H](O)[C@@H]2O)=CC(OC)=C1O
- anthocyanin A11 (MNXM1371296; chebi:72649), C61H65O34, charge -1, SMILES COC1=CC(/C=C/C(=O)O[C@H]2[C@H](O[C@H]3[C@H](OC4=C(C5=CC(O)=C(O)C=C5)[O+]=C5C=C([O-])C=C(O[C@@H]6O[C@H](COC(=O)CC(=O)[O-])[C@@H](O)[C@H](O)[C@H]6O)C5=C4)O[C@H](COC(=O)/C=C/C4=CC=C(O[C@@H]5O[C@H](CO)[C@@H](O)[C@H](O)[C@H]5O)C=C4)[C@@H](O)[C@@H]3O)OC[C@@H](O)[C@@H]2O)=CC(OC)=C1O
- CoA (MNXM727276; chebi:57287), C21H32N7O16P3S, charge -4, SMILES CC(C)(COP(=O)([O-])OP(=O)([O-])OC[C@H]1O[C@@H](N2C=NC3=C2N=CN=C3N)[C@H](O)[C@@H]1OP(=O)([O-])[O-])[C@@H](O)C(=O)NCCC(=O)NCCS

The same reaction in each source database:
- Rhea 72763: anthocyanin A10 + malonyl-CoA = anthocyanin A11 + CoA
